Lipoprotein biosynthesis (signal peptide cleavage) in Francisella tularensis subsp. tularensis (strain FSC 198)

Class: Protein modification

Member: Lipoprotein signal peptidase, gene lspA (FTF0914c), UniProt Q14HT3, EC 3.4.23.36
  Release of signal peptides from bacterial membrane prolipoproteins. Hydrolyzes -Xaa-Yaa-Zaa-|-(S,diacylglyceryl)Cys-, in which Xaa is hydrophobic (preferably Leu), and Yaa (Ala or Ser) and Zaa (Gly or Ala) have small, neutral side chains.
  Location: Cell inner membrane; Multi-pass membrane protein
  Evidence for the pathway: by sequence model
